MNXR172638: mannan-binding lectin-associated serine protease-2

Reaction: N-Carbobenzoxy-L-lysine (MNXM1100066) + 4-nitrophenol (MNXM526) = N-Carbobenzoxy-L-lysine-p-nitrophenyl ester (MNXM1100067) + H2O (WATER)
Not balanced or not checked.
EC numbers: 3.4.21.104 (mannan-binding lectin-associated serine protease-2)

The same reaction in each source database:
- SABIO-RK 14816: H2O + N-Carbobenzoxy-L-lysine-p-nitrophenyl ester = p-Nitrophenol + N-Carbobenzoxy-L-lysine
